MNXR181926: aldehyde dehydrogenase [NAD(P)+]

Reaction: NADH + (11E,13Z)-icosa-11,14-dienoate = neoabietadienal + NAD(+) + H2O
Not balanced or not checked.
EC numbers: 1.2.1.5 (aldehyde dehydrogenase [NAD(P)(+)])

The same reaction in each source database:
- ModelSEED rxn36616 (aldehyde dehydrogenase [NAD(P)+]; ALDEHYDE-DEHYDROGENASE-NADORNOP+-RXN.c.metaexp.CPD-8711_CPD-9844_NAD_NADH; ALDH; aldehyde:NAD(P)+ oxidoreductase): H2O + NAD + 4 H+ + neoabietadienal = NADH + (11E,13Z)-eicosadienoate
